Relations of Homo sapiens SNORA5A in Comparative Toxicogenomics Database, through Pathway Commons

SNORA5A is affected by (-)-epigallocatechin 3-gallate [PMID 22079256]; 2,3,7,8-tetrachlorodibenzodioxine [PMID 27913140]; DDT [PMID 25014179]; Glyphosate [PMID 28711546]; Lactic Acid [PMID 30851411]; Resveratrol [PMID 23557933]; bisphenol A [PMID 29275510]; cisplatin [PMID 27392435]; doxorubicin [PMID 29803840]; herbicide [PMID 28711546]; nickel sulfate [PMID 22714537]; potassium chromate [PMID 22079256]; valproic acid [PMID 29154799].